RHEA:69899: thymidine(out) + 2 Na(+)(out) = thymidine(in) + 2 Na(+)(in)

Left side:
- thymidine (outside): CHEBI:17748; formula C10H14N2O5, charge 0; SMILES Cc1cn([C@H]2C[C@H](O)[C@@H](CO)O2)c(=O)[nH]c1=O
- 2 x Na(+) [sodium(1+)] (outside): CHEBI:29101; formula Na, charge 1; SMILES [Na+]
Right side:
- thymidine (inside): CHEBI:17748; formula C10H14N2O5, charge 0; SMILES Cc1cn([C@H]2C[C@H](O)[C@@H](CO)O2)c(=O)[nH]c1=O
- 2 x Na(+) [sodium(1+)] (inside): CHEBI:29101; formula Na, charge 1; SMILES [Na+]
Reaction SMILES (left to right): CC1=CN([C@H]2C[C@H](O)[C@@H](CO)O2)C(=O)NC1=O.[Na+].[Na+]>>CC1=CN([C@H]2C[C@H](O)[C@@H](CO)O2)C(=O)NC1=O.[Na+].[Na+]
Status: approved, transport across a membrane, chemically balanced.

Enzymes curated in Swiss-Prot (4 proteins, 4 organisms):
- Homo sapiens (Human): SLC28A3, Solute carrier family 28 member 3 (Q9HAS3; experimental; PMID:11032837)
- Mus musculus (Mouse): Slc28a3, Solute carrier family 28 member 3 (Q9ERH8; experimental; PMID:11032837)
- Eptatretus stoutii (Pacific hagfish): SLC28A3, Solute carrier family 28 member 3 (Q9UA35; by similarity)
- Rattus norvegicus (Rat): Slc28a3, Solute carrier family 28 member 3 (Q8VIH3; by similarity)

Literature: PMID:11032837
